Chorismate biosynthesis
Saccharomyces cerevisiae pathway, WikiPathways WP479
Classified as: classic metabolic pathway; shikimate metabolic pathway

Chorismate, an intermediate in the synthesis of the aromatic amino acids and the vitamins, p-aminobenzoate and p-hydroxybenzoate, is synthesized by the shikimate pathway. The shikimate pathway has been found to be common to all eukaryotes and prokaryotes studied thus far (as reported in.  In Saccharomyces cerevisiae the initial step is catalyzed by two deoxy-D-arabino-heptulosonate-7-phosphate (DAHP) synthase isoenzymes, one of which (ARO3) is feedback inhibited by phenylalanine, and the other (ARO4) by tyrosine.  Both DAHP isoenzymes are derepressed by amino acid starvation (general control of amino acid biosynthesis). The 5 subsequent reactions are catalyzed by the pentafunctional arom enzyme, Aro1p.  Aro1p is a mosaic of five monofunctional domains, each of which corresponds to one of five separate monofunctional E. coli enzymes.  The last step of chorismate biosynthesis, before the pathway branches to synthesize different terminal products, is catalyzed by Aro2p. 

Description from YeastPathways.

Steps of the pathway (the order is not curated; it follows the arrows of the diagram):
1. erythrose-4-phosphate is converted to 3-deoxy-arabino-heptulosonate-7-phosphate + (H₂O, phosphoenolpyruvate) + phosphate (catalysed by (ARO3, ARO4))
2. 3-deoxy-arabino-heptulosonate-7-phosphate is converted to 3-dehydroquinate + phosphate (catalysed by ARO1)
3. 3-dehydroquinate is converted to 3-dehydro-shikimate + H₂O (catalysed by ARO1)
4. 3-dehydro-shikimate + NADPH is converted to shikimate + NADP (catalysed by ARO1)
5. shikimate is converted to shikimate-3-phosphate + ATP + ADP (catalysed by ARO1)
6. shikimate-3-phosphate is converted to 5-enolypyruvylshikimate-3-phosphate + phosphoenolpyruvate + phosphate (catalysed by ARO1)
7. 5-enolypyruvylshikimate-3-phosphate is converted to chorismate + phosphate (catalysed by ARO2)

Gene products (4): ARO3, ARO2, ARO4, ARO1

Small molecules: 3-dehydroquinate (CHEBI:32364), shikimate-3-phosphate (CHEBI:57701), 3-dehydro-shikimate (CHEBI:16630), shikimate (CHEBI:36208), NADP (CHEBI:18009), 5-enolypyruvylshikimate-3-phosphate (CHEBI:57701), H₂O (CHEBI:15377), 3-deoxy-arabino-heptulosonate-7-phosphate (PubChem-compound 5460215), NADPH (CAS 53-57-6), erythrose-4-phosphate (CAS 585-18-2), chorismate (CHEBI:17333), ATP (CAS 1927-31-7), ADP (CAS 58-64-0), phosphoenolpyruvate (CAS 138-08-9), phosphate (CAS 14265-44-2)

References:
- Braus GH (1991) Aromatic amino acid biosynthesis in the yeast Saccharomyces cerevisiae: a model system for the regulation of a eukaryotic biosynthetic pathway. Microbiol Rev. PMID 1943992
- chorismate biosynthesis YeastPathways. URL https://pathway.yeastgenome.org/YEAST/NEW-IMAGE?type=PATHWAY&object=ARO-PWY-1
- Duncan K et al. (1987) The pentafunctional arom enzyme of Saccharomyces cerevisiae is a mosaic of monofunctional domains. Biochem J. PMID 2825635
- Paravicini G et al. (1988) Structure of the ARO3 gene of Saccharomyces cerevisiae. Mol Gen Genet. PMID 2906401